A KEGG reference pathway (all organisms)

Reaction sequence 1
(1) L-2-Aminoadipate + L-Valine + L-Cysteine => delta-(L-2-Aminoadipyl)-L-cysteinyl-D-valine. Reaction R04870: L-2-Aminoadipate + L-Valine + L-Cysteine + 3 ATP + H2O <=> delta-(L-2-Aminoadipyl)-L-cysteinyl-D-valine + 3 AMP + 3 Diphosphate [EC 6.3.2.26]. Catalysed by N-(5-amino-5-carboxypentanoyl)-L-cysteinyl-D-valine synthase (PCBAB, K12743).
(2) delta-(L-2-Aminoadipyl)-L-cysteinyl-D-valine => Isopenicillin N. Reaction R04872: delta-(L-2-Aminoadipyl)-L-cysteinyl-D-valine + Oxygen <=> Isopenicillin N + 2 H2O [EC 1.21.3.1]. Catalysed by isopenicillin-N synthase (PCBC, K04126).
(3) Reaction R04147: Isopenicillin N <=> Penicillin N [EC 5.1.1.17]. Catalysed by isopenicillin-N epimerase (cefD, K04127).
(4) Penicillin N => Deacetoxycephalosporin C. Reaction R05301: Penicillin N + 2-Oxoglutarate + Oxygen <=> Deacetoxycephalosporin C + Succinate + CO2 + H2O [EC 1.14.20.1]. Catalysed by deacetoxycephalosporin-C synthase (cefE, K12744).
(5) Deacetoxycephalosporin C => Deacetylcephalosporin C. Reaction R05229: Deacetylcephalosporin C + Succinate + CO2 <=> Deacetoxycephalosporin C + 2-Oxoglutarate + Oxygen [EC 1.14.11.26]. Catalysed by deacetoxycephalosporin-C hydroxylase (cefF, K12745).
(6) Deacetylcephalosporin C => O-Carbamoyl-deacetylcephalosporin C. Reaction R05230: Deacetylcephalosporin C + Carbamoyl phosphate <=> O-Carbamoyl-deacetylcephalosporin C + Orthophosphate [EC 2.1.3.7]. Catalysed by hydroxymethyl cephem carbamoyltransferase (cmcH, K04128).
(7) O-Carbamoyl-deacetylcephalosporin C <=> 7a-Hydroxy-O-carbamoyl-deacetylcephalosporin C. Reaction R05302: O-Carbamoyl-deacetylcephalosporin C + 2-Oxoglutarate + Oxygen <=> 7a-Hydroxy-O-carbamoyl-deacetylcephalosporin C + Succinate + CO2.
(8) 7a-Hydroxy-O-carbamoyl-deacetylcephalosporin C => Cephamycin C. Reaction R05303: Cephamycin C + S-Adenosyl-L-homocysteine <=> 7a-Hydroxy-O-carbamoyl-deacetylcephalosporin C + S-Adenosyl-L-methionine. Catalysed by cephamycin C biosynthesis protein (cmcI, K18062).

Reaction sequence 2
(1) L-2-Aminoadipate + L-Valine + L-Cysteine => delta-(L-2-Aminoadipyl)-L-cysteinyl-D-valine. Reaction R04870 (PCBAB), as in step 1 of reaction sequence 1.
(2) delta-(L-2-Aminoadipyl)-L-cysteinyl-D-valine => Isopenicillin N. Reaction R04872 (PCBC), as in step 2 of reaction sequence 1.
(3) Isopenicillin N => Penicillin. Reaction R06361: Isopenicillin N + Acyl-CoA + H2O <=> Penicillin + CoA + L-2-Aminoadipate [EC 2.3.1.164]. Catalysed by isopenicillin-N N-acyltransferase (PENDE, K10852).

Further reactions
Deacetylcephalosporin C => Cephalosporin C. Reaction R03064: Cephalosporin C + CoA <=> Deacetylcephalosporin C + Acetyl-CoA [EC 2.3.1.175]. Catalysed by deacetylcephalosporin-C acetyltransferase (cefG, K12747).
Cephalosporin C => Deacetylcephalosporin C. Reaction R03062: Cephalosporin C + H2O <=> Deacetylcephalosporin C + Acetate [EC 3.1.1.41]. Catalysed by cephalosporin-C deacetylase (cah, K01060).
Cephalosporin C => (7R)-7-(5-Carboxy-5-oxopentanoyl)aminocephalosporinate. Reaction R03063: Cephalosporin C + 2-Oxoglutarate <=> (7R)-7-(5-Carboxy-5-oxopentanoyl)aminocephalosporinate + D-Glutamate [EC 2.6.1.74]. Enzyme: cephalosporin-C transaminase.
(7R)-7-(5-Carboxy-5-oxopentanoyl)aminocephalosporinate => (7R)-7-(4-Carboxybutanamido)cephalosporanate. Reaction R07401: (7R)-7-(5-Carboxy-5-oxopentanoyl)aminocephalosporinate + Hydrogen peroxide <=> (7R)-7-(4-Carboxybutanamido)cephalosporanate + CO2 + H2O.
(7R)-7-(4-Carboxybutanamido)cephalosporanate => 7-Aminocephalosporanic acid. Reaction R07402: (7R)-7-(4-Carboxybutanamido)cephalosporanate + H2O <=> 7-Aminocephalosporanic acid + Glutarate [EC 3.5.1.93]. Catalysed by glutaryl-7-aminocephalosporanic-acid acylase (gca, K12748).
Cephalosporin C => (7R)-7-(5-Carboxy-5-oxopentanoyl)aminocephalosporinate. Reaction R07400: Cephalosporin C + H2O + Oxygen <=> (7R)-7-(5-Carboxy-5-oxopentanoyl)aminocephalosporinate + Ammonia + Hydrogen peroxide [EC 1.4.3.3]. Catalysed by D-amino-acid oxidase (DAO, aao, K00273). Genes: human DAO.
Penicillin => 6-Aminopenicillanate. Reaction R02170: Penicillin + H2O <=> Carboxylate + 6-Aminopenicillanate [EC 3.5.1.11]. Catalysed by penicillin G amidase (pac, K01434); penicillin V amidase (yxeI, K24041).
Penicillin => Penicilloic acid. Reaction R06363: Penicillin + H2O <=> Penicilloic acid [EC 3.5.2.6]. Catalysed by beta-lactamase class A (penP, K17836).

Other orthologs on the map
isopenicillin-N N-acyltransferase like protein (IAL, K19200)

Name of this pathway: Penicillin and cephalosporin biosynthesis
KEGG reference pathway map00311
Class: Metabolism > Biosynthesis of other secondary metabolites

Penicillins (Penams) and cephalosporins (cephems) are beta-lactam antibiotics containing 6-aminopenicillanate (6-APA) and 7-aminocephalosporanate (7-ACA) nuclei, respectively. 6-APA and 7-ACA are key intermediates for a variety of semisynthetic penicillin and cephalosporin derivatives. Penicillins are produced only by fungi, while cephalosporins (including cephamycins) are produced by fungi and bacteria. Both antibiotics are synthesized from L-2-aminoadipate, L-cysteine and L-valine through a common pathway. It starts with the condensation of these three amino acids by the non-ribosomal peptide synthetase to form the tripeptide delta-(L-2-aminoadipyl)-L-cysteinyl-D-valine (ACV). The linear ACV tripeptide is then converted to bicyclic isopenicillin N by isopenicillin N synthase, in which the beta-lactam ring is formed. Isopenicillin N is the branch point of penicillin and cephalosporin pathways.

Modules
Penicillin biosynthesis, aminoadipate + cycteine + valine => penicillin (M00672)
Cephamycin C biosynthesis, aminoadipate + cycteine + valine => cephamycin C (M00673)

Related pathways
Lysine degradation (map00310)
Penicillins (map07011)
Cephalosporins - parenteral agents (map07012)

Cross-references
GO: 0042318 0043646

References
Michal G. Biochemical Pathways Wiley (1999)
